Ganglioside Gal(Fuc)-GD1b(d18:0)

SwissLipids class SLM:000758447.
Synonyms: alpha-D-galactosyl-(1->3)-[alpha-L-fucosyl-(1->2)]-beta-D-galactosyl-(1->3)-N-acetyl-beta-D-galactosaminyl-(1->4)-[N-acetyl-alpha-neuraminosyl-(2->8)-N-acetyl-alpha-neuraminosyl-(2->3)]-beta-D-galactosyl-(1->4)-beta-D-glucosyl-(1<->1')-ceramide(d18:0)(2-)
Parent class: alpha-D-galactosyl-(1->3)-[alpha-L-fucosyl-(1->2)]-beta-D-galactosyl-(1->3)-N-acetyl-beta-D-galactosaminyl-(1->4)-[N-acetyl-alpha-neuraminosyl-(2->8)-N-acetyl-alpha-neuraminosyl-(2->3)]-beta-D-galactosyl-(1->4)-beta-D-glucosyl-(11')-ceramide(2-)
Formula: C79H133N4O48R
SMILES: [C@@]1(O[C@]([C@@H]([C@H](C1)O)NC(C)=O)([C@@H]([C@@H](CO)O)O)[H])(C([O-])=O)O[C@@H]([C@H]([C@@]2(O[C@](C[C@H](O)[C@H]2NC(=O)C)(C([O-])=O)O[C@H]3[C@H]([C@H](O[C@H]([C@@H]3O)O[C@@H]4[C@H](O[C@H]([C@@H]([C@H]4O)O)OC[C@@H]([C@@H](CCCCCCCCCCCCCCC)O)NC(=O)*)CO)CO)O[C@H]5[C@@H]([C@H]([C@H]([C@H](O5)CO)O)O[C@@H]6O[C@@H]([C@@H]([C@@H]([C@H]6O[C@@H]7O[C@H]([C@H]([C@H]([C@@H]7O)O)O)C)O[C@H]8O[C@@H]([C@@H]([C@@H]([C@H]8O)O)O)CO)O)CO)NC(C)=O)[H])O)CO
ChEBI: CHEBI:142188
Lipid structures in the class: 85